A lipid-related gene of Mus musculus (LIPID MAPS Proteome Database).

Summary: The membrane-associated protein encoded by this gene is a member of the superfamily of ATP-binding cassette (ABC) transporters. ABC proteins transport various molecules across extra- and intracellular membranes. ABC genes are divided into seven distinct subfamilies (ABC1, MDR/TAP, MRP, ALD, OABP, GCN20, White). This protein is a member of the ABC1 subfamily. Members of the ABC1 subfamily comprise the only major ABC subfamily found exclusively in multicellular eukaryotes. In humans, this protein functions as a cholesterol efflux pump in the cellular lipid removal pathway. Mutations in the human gene have been associated with Tangier's disease and familial high-density lipoprotein deficiency. [provided by RefSeq, Jul 2008]
Function: cAMP-dependent and sulfonylurea-sensitive anion transporter. Key gatekeeper influencing intracellular cholesterol transport (By similarity). {ECO:0000250}.
Induction: Down-regulated by endotoxins (LPS) or cytokines (TNF and IL-1) in J774 macrophages. The down-regulation by endotoxin in macrophages is not likely to be mediated by the liver X receptor/retinoic X receptor (LXR/RXR). {ECO:0000269 PubMed:12032171}.
Ptm: Palmitoylation by DHHC8 is essential for membrane localization. {ECO:0000250}.
Ptm: Phosphorylation on Ser-2054 regulates phospholipid efflux. {ECO:0000250}.
Similarity: Belongs to the ABC transporter superfamily. ABCA family. {ECO:0000305}.
Similarity: Contains 2 ABC transporter domains. {ECO:0000255 PROSITE-ProRule:PRU00434}.
Subcellular Location: Membrane {ECO:0000305}; Multi-pass membrane protein {ECO:0000305}.
Subunit: Interacts with MEGF10. {ECO:0000269 PubMed:17205124}.
Tissue Specificity: Widely expressed in adult tissues. Highest levels are found in pregnant uterus and uterus.
KEGG pathways: ABC transporters; Fat digestion and absorption
GO function: anion transmembrane transporter activity (IDA); apolipoprotein A-I receptor activity (IEA); ATPase activity (IEA); ATP binding (IEA); cholesterol transporter activity (IDA); phospholipid transporter activity (IDA)
GO process: cellular response to cholesterol (IEA); cellular response to lipopolysaccharide (IDA); cellular response to retinoic acid (IDA); cholesterol efflux (IDA); cholesterol homeostasis (IEA); cholesterol metabolic process (IDA); endosomal transport (IEA); G-protein coupled receptor signaling pathway (IEA); high-density lipoprotein particle assembly (IEA); interleukin-1 beta secretion (IEA); intracellular cholesterol transport (IEA); lipoprotein biosynthetic process (IMP); lipoprotein metabolic process (IMP); lysosome organization (IEA); peptide secretion (IMP); phagocytosis, engulfment (IMP); phospholipid efflux (IDA); phospholipid homeostasis (IEA); phospholipid translocation (IMP); platelet dense granule organization (IEA); positive regulation of cAMP biosynthetic process (IEA); positive regulation of cholesterol efflux (IMP); protein lipidation (IMP); regulation of Cdc42 protein signal transduction (IEA); response to drug (IEA); response to laminar fluid shear stress (IEA); response to low-density lipoprotein particle (IEA); response to nutrient (IEA); reverse cholesterol transport (IMP)
GO component: external side of plasma membrane (IDA); Golgi apparatus (IDA); integral component of plasma membrane (IDA); intracellular membrane-bounded organelle (IDA); membrane raft (IEA); perinuclear region of cytoplasm (IEA); phagocytic vesicle (IEA); plasma membrane (IDA)
Domains: AAA+ ATPase domain; ABC transporter A, ABCA; ABC transporter, conserved site; ABC_transporter-like; P-loop containing nucleoside triphosphate hydrolase

Name of this entry: Abca1, ATP-binding cassette, sub-family A (ABC1), member 1 (Mus musculus).